Organism: Corynebacterium glutamicum (strain R)

Member: Phosphoenolpyruvate carboxykinase [GTP], gene pckG (cgR_2751), UniProt A4QHQ4, EC 4.1.1.32
  oxaloacetate + GTP = phosphoenolpyruvate + GDP + CO2 [RHEA:10388]
  Cofactors: Mn(2+)
  Location: Cytoplasm
  Function: Catalyzes the conversion of oxaloacetate (OAA) to phosphoenolpyruvate (PEP), the rate-limiting step in the metabolic pathway that produces glucose from lactate and other precursors derived from the citric acid cycle.
  Evidence for the pathway: by sequence model
Member: Glucose-6-phosphate isomerase, gene pgi (cgR_0966), UniProt A4QCJ4, EC 5.3.1.9
  alpha-D-glucose 6-phosphate = beta-D-fructose 6-phosphate [RHEA:11816]
  Location: Cytoplasm
  Function: Catalyzes the reversible isomerization of glucose-6-phosphate to fructose-6-phosphate.
  Evidence for the pathway: by sequence model
Member: Triosephosphate isomerase, gene tpiA (cgR_1634), UniProt A4QEG0, EC 5.3.1.1
  D-glyceraldehyde 3-phosphate = dihydroxyacetone phosphate [RHEA:18585]
  Location: Cytoplasm
  Function: Involved in the gluconeogenesis. Catalyzes stereospecifically the conversion of dihydroxyacetone phosphate (DHAP) to D-glyceraldehyde-3-phosphate (G3P).
  Evidence for the pathway: by sequence model

Pathway: gluconeogenesis (carbohydrate biosynthesis) in Corynebacterium glutamicum (strain R).
